1-O-(alk-1-enyl)-2-acyl-glycero-3-phosphoinositol

SwissLipids class SLM:000001160.
Abbreviation: PI(P-)
Synonyms: Phosphatidylinositol (P-)
Parent class: Monoalkylmonoacylglycero-3-phosphoinositol
Formula: C12H18O12PR2
SMILES: OC1C(O)C(O)C(OP([O-])(=O)OCC(COC=C([*]))OC([*])=O)C(O)C1O
ChEBI: CHEBI:78875
Subclasses: 1-O-(alk-1Z-enyl)-2-acyl-sn-glycero-3-phospho-1D-myo-inositol
Lipid structures in the class: 1024